Alkyl-acetyl-glycero-phosphocholines (cpd22340) in ModelSEED biochemistry

formula C11H23NO7PR, charge 0; SMILES *COC[C@H](COP(=O)([O-])OCC[N+](C)(C)C)OC(C)=O

Synonyms: a 1-alkyl-2-acetyl-sn-glycero-3-phosphocholine; a 2-acetyl-1-alkyl-sn-glycero-3-phosphocholine

MetaCyc Alkyl-acetyl-glycero-phosphocholines

Formed in:
- Acetyl-CoA + 1-Alkyl-sn-glycero-3-phosphocholines <=> CoA + Alkyl-acetyl-glycero-phosphocholines (rxn17479, EC 2.3.1.67)
Consumed in:
- 1-RADYL-2-ACYL-SN-GLYCERO-3-PHOSPHOLIPID + Alkyl-acetyl-glycero-phosphocholines <=> 1-Radyl-2-acetyl-sn-glycero-3-phospholipid + 1-Alkyl-sn-glycero-3-phosphocholines (rxn17460, EC 2.3.1.149)
- H2O + Alkyl-acetyl-glycero-phosphocholines <=> Acetate + H+ + 1-Alkyl-sn-glycero-3-phosphocholines (rxn17775, EC 3.1.1.47)